MNXR198716: 4-hydroxycinnamyl alcohol 4-D-glucoside beta-D-glucosidase

Reaction: D-glucose + (E)-4-coumaroyl alcohol = 4-Hydroxycinnamyl alcohol 4-D-glucoside + H2O
Mass and charge balanced.
Compounds:
- D-glucose (MNXM1364061; chebi:4167), C6H12O6, charge 0, SMILES OC[C@H]1OC(O)[C@H](O)[C@@H](O)[C@@H]1O
- (E)-4-coumaroyl alcohol (MNXM1368977; chebi:64555), C9H10O2, charge 0, SMILES OC/C=C/C1=CC=C(O)C=C1
- 4-Hydroxycinnamyl alcohol 4-D-glucoside (MNXM1370794; keggC:C05855), C15H20O7, charge 0, SMILES OC/C=C/C1=CC=C(O[C@@H]2O[C@H](CO)[C@@H](O)[C@H](O)[C@H]2O)C=C1
- H2O (WATER; mnx:WATER), H2O, charge 0, SMILES [H]O[H]
EC numbers: 3.2.1.126 (coniferin beta-glucosidase)

The same reaction in each source database:
- KEGG R04006 (4-hydroxycinnamyl alcohol 4-D-glucoside beta-D-glucosidase): 4-Hydroxycinnamyl alcohol 4-D-glucoside + H2O <=> 4-Coumaryl alcohol + D-Glucose
- ModelSEED rxn02816 (4-Hydroxycinnamyl alcohol 4-D-glucoside beta-D-glucosidase; R04006): H2O + p-Coumaryl alcohol 4-O-glucoside = D-Glucose + p-Coumaryl alcohol
